Cox14 (MGI:MGI:1913629)
GO-CAM causal activity model. Organism: Mus musculus.

Annotated activities:
- Cox14 has no recorded molecular function [GO_REF:0000015]
Other statements:
- Cox14 (located in mitochondrion) [PMID 18614015]